EC 2.7.11.24: mitogen-activated protein kinase (BRENDA) (part 9 of 24)

Inhibitors (-) (continued):
- 4-[3-amino-4-(2,4-difluorobenzoyl)-1-oxidopyridin-2-yl]-N-(2-methoxyethyl)-3-methylbenzamide; Homo sapiens [Lumeras 2009]
- 4-[4-(4-fluorophenyl)-1-(2-methoxyethyl)-2-(methylsulfanyl)-1H-imidazol-5-yl]-N-(tetrahydro-2H-pyran-4-yl)pyridin-2-amine; Homo sapiens [Laufer 2008]
- 4-[4-(4-fluorophenyl)-1-(2-methoxyethyl)-2-(methylsulfanyl)-1H-imidazol-5-yl]-N-[(1R)-1-phenylethyl]pyridin-2-amine; Homo sapiens [Laufer 2008]
- 4-[4-(4-fluorophenyl)-1-(2-methoxyethyl)-2-(methylsulfanyl)-1H-imidazol-5-yl]-N-[(1S)-1-phenylethyl]pyridin-2-amine; Homo sapiens [Laufer 2008]
- 4-[4-(4-fluorophenyl)-1-(2-methoxyethyl)-2-(methylsulfanyl)-1H-imidazol-5-yl]-N-phenylpyridin-2-amine; Homo sapiens [Laufer 2008]
- 4-[4-(4-fluorophenyl)-1-methyl-2-(methylsulfanyl)-1H-imidazol-5-yl]-N-(1-phenylethyl)pyridin-2-amine; Homo sapiens [Laufer 2008]
- 4-[4-(4-fluorophenyl)-1-methyl-2-(methylsulfanyl)-1H-imidazol-5-yl]-N-[(1R)-1-phenylethyl]pyridin-2-amine; Homo sapiens [Laufer 2008]
- 4-[4-(4-fluorophenyl)-2-(methylsulfanyl)-1H-imidazol-5-yl]-2-(1-phenylethoxy)pyridine; Homo sapiens [Laufer 2008]
- 4-[4-(4-fluorophenyl)-2-(methylsulfanyl)-1H-imidazol-5-yl]-2-(4-methylphenoxy)pyridine; Homo sapiens [Laufer 2008]
- 4-[4-(4-fluorophenyl)-2-(methylsulfanyl)-1H-imidazol-5-yl]-2-(tetrahydrofuran-2-ylmethoxy)pyridine; Homo sapiens [Laufer 2008]
- 4-[4-(4-fluorophenyl)-2-(methylsulfanyl)-1H-imidazol-5-yl]-2-(thiophen-2-ylmethoxy)pyridine; Homo sapiens [Laufer 2008]
- 4-[4-(4-fluorophenyl)-2-(methylsulfanyl)-1H-imidazol-5-yl]-N-(1,2,2-trimethylpropyl)pyridin-2-amine; Homo sapiens [Laufer 2008]
- 4-[4-(4-fluorophenyl)-2-(methylsulfanyl)-1H-imidazol-5-yl]-N-(1,2,3,4-tetrahydronaphthalen-1-yl)pyridin-2-amine; Homo sapiens [Laufer 2008]
- 4-[4-(4-fluorophenyl)-2-(methylsulfanyl)-1H-imidazol-5-yl]-N-(1-methyl-3-phenylpropyl)pyridin-2-amine; Homo sapiens [Laufer 2008]
- 4-[4-(4-fluorophenyl)-2-(methylsulfanyl)-1H-imidazol-5-yl]-N-(1-phenylethyl)pyridin-2-amine; Homo sapiens [Laufer 2008]
- 4-[4-(4-fluorophenyl)-2-(methylsulfanyl)-1H-imidazol-5-yl]-N-(1-phenylpropyl)pyridin-2-amine; Homo sapiens [Laufer 2008]
- 4-[4-(4-fluorophenyl)-2-(methylsulfanyl)-1H-imidazol-5-yl]-N-(2-methylbutyl)pyridin-2-amine; Homo sapiens [Laufer 2008]
- 4-[4-(4-fluorophenyl)-2-(methylsulfanyl)-1H-imidazol-5-yl]-N-(2-methylcyclohexyl)pyridin-2-amine; Homo sapiens [Laufer 2008]
- 4-[4-(4-fluorophenyl)-2-(methylsulfanyl)-1H-imidazol-5-yl]-N-(2-phenylpropyl)pyridin-2-amine; Homo sapiens [Laufer 2008]
- 4-[4-(4-fluorophenyl)-2-(methylsulfanyl)-1H-imidazol-5-yl]-N-(2-thiophen-2-ylethyl)pyridin-2-amine; Homo sapiens [Laufer 2008]
- 4-[4-(4-fluorophenyl)-2-(methylsulfanyl)-1H-imidazol-5-yl]-N-(3-methylbutyl)pyridin-2-amine; Homo sapiens [Laufer 2008]
- 4-[4-(4-fluorophenyl)-2-(methylsulfanyl)-1H-imidazol-5-yl]-N-(4-methylcyclohexyl)pyridin-2-amine; Homo sapiens [Laufer 2008]
- 4-[4-(4-fluorophenyl)-2-(methylsulfanyl)-1H-imidazol-5-yl]-N-(furan-2-ylmethyl)pyridin-2-amine; Homo sapiens [Laufer 2008]
- 4-[4-(4-fluorophenyl)-2-(methylsulfanyl)-1H-imidazol-5-yl]-N-(naphthalen-1-ylmethyl)pyridin-2-amine; Homo sapiens [Laufer 2008]
- 4-[4-(4-fluorophenyl)-2-(methylsulfanyl)-1H-imidazol-5-yl]-N-(pyridin-2-ylmethyl)pyridin-2-amine; Homo sapiens [Laufer 2008]
- 4-[4-(4-fluorophenyl)-2-(methylsulfanyl)-1H-imidazol-5-yl]-N-(pyridin-3-ylmethyl)pyridin-2-amine; Homo sapiens [Laufer 2008]
- 4-[4-(4-fluorophenyl)-2-(methylsulfanyl)-1H-imidazol-5-yl]-N-(pyridin-4-ylmethyl)pyridin-2-amine; Homo sapiens [Laufer 2008]
- 4-[4-(4-fluorophenyl)-2-(methylsulfanyl)-1H-imidazol-5-yl]-N-(tetrahydro-2H-pyran-4-yl)pyridin-2-amine; Homo sapiens [Laufer 2008]
- 4-[4-(4-fluorophenyl)-2-(methylsulfanyl)-1H-imidazol-5-yl]-N-(tetrahydrofuran-2-ylmethyl)pyridin-2-amine; Homo sapiens [Laufer 2008]
- 4-[4-(4-fluorophenyl)-2-(methylsulfanyl)-1H-imidazol-5-yl]-N-(thiophen-2-ylmethyl)pyridin-2-amine; Homo sapiens [Laufer 2008]
- 4-[4-(4-fluorophenyl)-2-(methylsulfanyl)-1H-imidazol-5-yl]-N-[(5-methylfuran-2-yl)methyl]pyridin-2-amine; Homo sapiens [Laufer 2008]
- 4-[4-[3-(4-fluorophenyl)quinoxalin-2-yl]pyridin-2-ylamine]-cyclohexanol; Mus musculus [Koch 2010]
- 4-[6,7-dichloro-3-(4-fluorophenyl)quinoxalin-2-yl]-N-(1,2-dimethylpropyl)pyridin-2-amine; Mus musculus [Koch 2010]
- 4-[6,7-dichloro-3-(4-fluorophenyl)quinoxalin-2-yl]-N-(1-methylethyl)pyridin-2-amine; Mus musculus [Koch 2010]
- 4-[[(6-amino-9H-purin-8-yl)sulfanyl]methyl]benzoic acid; Homo sapiens [De 2009a]
- 4-[[4-(4-fluorophenyl)-5-(2-[[(1S)-1-phenylethyl]amino]pyrimidin-4-yl)-1H-imidazol-1-yl]methyl]benzamide; Homo sapiens [Kim 2008]
- 4-[[4-(4-fluorophenyl)-5-(2-[[(1S)-1-phenylethyl]amino]pyrimidin-4-yl)-1H-imidazol-1-yl]methyl]benzonitrile; Homo sapiens [Kim 2008]
- 4-[[4-(4-fluorophenyl)-5-(2-methoxypyrimidin-4-yl)-1H-imidazol-1-yl]methyl]benzamide; Homo sapiens [Kim 2008]
- 4-[[4-(4-fluorophenyl)-5-(2-methoxypyrimidin-4-yl)-1H-imidazol-1-yl]methyl]benzonitrile; Homo sapiens [Kim 2008]
- 4-[[5-(4-fluorophenyl)-4-(2-[[(1S)-1-phenylethyl]amino]pyrimidin-4-yl)-1H-imidazol-1-yl]methyl]benzamide; Homo sapiens [Kim 2008]
- 4-[[5-(4-fluorophenyl)-4-(2-hydroxypyrimidin-4-yl)-1H-imidazol-1-yl]methyl]benzonitrile; Homo sapiens [Kim 2008]
- 4-[[5-(4-fluorophenyl)-4-(2-methoxypyrimidin-4-yl)-1H-imidazol-1-yl]methyl]benzamide; Homo sapiens [Kim 2008]
- 4-[[5-(4-fluorophenyl)-4-(2-methoxypyrimidin-4-yl)-1H-imidazol-1-yl]methyl]benzonitrile; Homo sapiens [Kim 2008]
- 4-bromo-N-[3-chloro-2-(4-prop-2-en-1-ylpiperazin-1-yl)phenyl]-1,3-thiazole-2-carboxamide; Homo sapiens [Shin 2009]
- 4-chloro-3-[[1-(2-chlorophenyl)-1H-pyrazolo[3,4-d]pyridazin-4-yl]amino]-N-cyclopropylbenzamide; Homo sapiens [Wurz 2010]
- 4-chloro-N-cyclopropyl-3-[[1-(2,4-difluorophenyl)-1H-pyrazolo[3,4-d]pyridazin-4-yl]amino]benzamide; Homo sapiens [Wurz 2010]
- 4-chloro-N-cyclopropyl-3-[[1-(2,4-difluorophenyl)-1H-pyrazolo[3,4-d]pyridazin-4-yl]oxy]benzamide; Homo sapiens [Wurz 2010]
- 4-chloro-N-cyclopropyl-3-[[1-(2,4-difluorophenyl)-7-methyl-1H-pyrazolo[3,4-d]pyridazin-4-yl]amino]benzamide; Homo sapiens [Wurz 2010]
- 4-chloro-N-cyclopropyl-3-[[1-(2,5-difluorophenyl)-1H-pyrazolo[3,4-d]pyridazin-4-yl]amino]benzamide; Homo sapiens [Wurz 2010]
- 4-chloro-N-cyclopropyl-3-[[1-(2,6-difluorophenyl)-1H-pyrazolo[3,4-d]pyridazin-4-yl]amino]benzamide; Homo sapiens [Wurz 2010]
- 4-chloro-N-cyclopropyl-3-[[1-(2,6-difluorophenyl)-7-methyl-1H-pyrazolo[3,4-d]pyridazin-4-yl]amino]benzamide; Homo sapiens [Wurz 2010]
- 4-chloro-N-cyclopropyl-3-[[1-(3-fluorophenyl)-1H-pyrazolo[3,4-d]pyridazin-4-yl]amino]benzamide; Homo sapiens [Wurz 2010]
- 4-chloro-N-cyclopropyl-3-[[1-(4-fluorophenyl)-1H-pyrazolo[3,4-d]pyridazin-4-yl]amino]benzamide; Homo sapiens [Wurz 2010]
- 4-chloro-N-cyclopropyl-3-[[1-(4-fluorophenyl)-7-methyl-1H-pyrazolo[3,4-d]pyridazin-4-yl]amino]benzamide; Homo sapiens [Wurz 2010]
- 4-cyclohexyl-5-(5-nitrothiazol-2-ylthio)-4H-1,2,4-triazol-3-ol; Mammalia [De 2009b]
- 4-fluoro-N-(5-(5-nitrothiazol-2-ylthio)-1,3,4-thiadiazol-2-yl)benzamide; Mammalia [De 2009b]
- 5,6-dichloro-2-[(5-nitro-1,3-thiazol-2-yl)sulfanyl]-1H-benzimidazole; Homo sapiens [De 2009a]
- 5-((4-methyl-5-(5-nitrothiazol-2-ylthio)-4H-1,2,4-triazol-3-yl)methyl)-3-(pyrazin-2-yl)-1,2,4-oxadiazole; Mammalia [De 2009b]
- 5-(5-nitrothiazol-2-ylthio)-1,3,4-thiadiazol-2-amine; Mammalia [De 2009b]
- 5-(5-nitrothiazol-2-ylthio)-4-(3-(trifluoromethyl)phenyl)-4H-1,2,4-triazol-3-ol; Mammalia [De 2009b]
- 5-(5-nitrothiazol-2-ylthio)-4-(4-(trifluoromethoxy)phenyl)-4H-1,2,4-triazol-3-ol; Mammalia [De 2009b]
- 5-(5-nitrothiazol-2-ylthio)-4-(4-(trifluoromethyl)phenyl)-4H-1,2,4-triazol-3-ol; Mammalia [De 2009b]
- 5-(5-nitrothiazol-2-ylthio)-N-((tetrahydrofuran-2-yl)methyl)-1,3,4-thiadiazol-2-amine; Homo sapiens [De 2010]
- 5-(5-nitrothiazol-2-ylthio)-N-propyl-1,3,4-thiadiazol-2-amine; Homo sapiens [De 2010]
- 5-(5-nitrothiophen-2-ylthio)-4-phenyl-4H-1,2,4-triazol-3-ol; Mammalia [De 2009b]
- 5-(acetylamino)-N-[2-(1,4-dioxa-8-azaspiro[4.5]dec-8-yl)-3-methylphenyl]furan-2-carboxamide; Homo sapiens [Shin 2009]
- 5-(benzylthio)-1,3,4-thiadiazol-2-amine; Mammalia [De 2009b]
- 5-(butylthio)-4-(2,3-dihydrobenzo[b][1,4]dioxin-6-yl)-4H-1,2,4-triazol-3-ol; Mammalia [De 2009b]
- 5-(butylthio)-4-phenyl-4H-1,2,4-triazol-3-ol; Mammalia [De 2009b]
- 5-(difluoromethyl)-N-[2-(1,4-dioxa-8-azaspiro[4.5]dec-8-yl)-3-methylphenyl]furan-2-carboxamide; Homo sapiens [Shin 2009]
- 5-(ethylthio)-4-phenyl-4H-1,2,4-triazol-3-ol; Mammalia [De 2009b]
- 5-benzyl-N-[2-(1,4-dioxa-8-azaspiro[4.5]dec-8-yl)-3-methylphenyl]furan-2-carboxamide; Homo sapiens [Shin 2009]
- 5-bromo-N-(3-chloro-2-piperazin-1-ylphenyl)furan-2-carboxamide; Homo sapiens [Shin 2009]
- 5-bromo-N-[2-(1,4-dioxa-8-azaspiro[4.5]dec-8-yl)-3-methylphenyl]furan-2-carboxamide; Homo sapiens [Shin 2009]
- 5-bromo-N-[2-(4-prop-2-en-1-ylpiperazin-1-yl)-3-(trifluoromethyl)phenyl]furan-2-carboxamide; Homo sapiens [Shin 2009]
- 5-bromo-N-[2-(4-prop-2-en-1-ylpiperazin-1-yl)biphenyl-3-yl]furan-2-carboxamide; Homo sapiens [Shin 2009]
- 5-bromo-N-[3-(phenylamino)-2-(4-prop-2-en-1-ylpiperazin-1-yl)phenyl]furan-2-carboxamide; Homo sapiens [Shin 2009]
- 5-bromo-N-[3-bromo-2-(4-prop-2-en-1-ylpiperazin-1-yl)phenyl]furan-2-carboxamide; Homo sapiens [Shin 2009]
- 5-bromo-N-[3-chloro-2-(4-cyclopropylpiperazin-1-yl)phenyl]furan-2-carboxamide; Homo sapiens [Shin 2009]
- 5-bromo-N-[3-chloro-2-(4-ethylpiperazin-1-yl)phenyl]furan-2-carboxamide; Homo sapiens [Shin 2009]
- 5-bromo-N-[3-chloro-2-(4-methylpiperazin-1-yl)phenyl]furan-2-carboxamide; Homo sapiens [Shin 2009]
- 5-bromo-N-[3-chloro-2-(4-prop-2-en-1-ylpiperazin-1-yl)phenyl]furan-2-carboxamide; Homo sapiens [Shin 2009]
- 5-bromo-N-[3-chloro-2-(4-prop-2-yn-1-ylpiperazin-1-yl)phenyl]furan-2-carboxamide; Homo sapiens [Shin 2009]
- 5-bromo-N-[3-chloro-2-(4-propylpiperazin-1-yl)phenyl]furan-2-carboxamide; Homo sapiens [Shin 2009]
- 5-bromo-N-[3-chloro-2-(4-pyridin-2-ylpiperazin-1-yl)phenyl]furan-2-carboxamide; Homo sapiens [Shin 2009]
- 5-bromo-N-[3-chloro-2-[4-(1-methylethyl)piperazin-1-yl]phenyl]furan-2-carboxamide; Homo sapiens [Shin 2009]
- 5-bromo-N-[3-chloro-2-[4-(2-methylprop-2-en-1-yl)piperazin-1-yl]phenyl]furan-2-carboxamide; Homo sapiens [Shin 2009]
- 5-bromo-N-[3-chloro-2-[4-(2-phenylethyl)piperazin-1-yl]phenyl]furan-2-carboxamide; Homo sapiens [Shin 2009]
- 5-bromo-N-[3-chloro-2-[4-(furan-2-ylmethyl)piperazin-1-yl]phenyl]furan-2-carboxamide; Homo sapiens [Shin 2009]
- 5-bromo-N-[3-chloro-2-[4-(trifluoroacetyl)piperazin-1-yl]phenyl]furan-2-carboxamide; Homo sapiens [Shin 2009]
- 5-bromo-N-[3-fluoro-2-(4-prop-2-yn-1-ylpiperazin-1-yl)phenyl]furan-2-carboxamide; Homo sapiens [Shin 2009]
- 5-bromo-N-[3-methyl-2-(4-prop-2-en-1-ylpiperazin-1-yl)phenyl]furan-2-carboxamide; Homo sapiens [Shin 2009]
- 5-chloro-2-[(5-nitro-1,3-thiazol-2-yl)sulfanyl]-1,3-benzothiazole; Homo sapiens [De 2009a]
- 5-chloro-2-[(5-nitro-1,3-thiazol-2-yl)sulfanyl]-1,3-benzoxazole; Homo sapiens [De 2009a]
- 5-chloro-N-[2-(1,4-dioxa-8-azaspiro[4.5]dec-8-yl)-3-methylphenyl]furan-2-carboxamide; Homo sapiens [Shin 2009]
- 5-cyano-N-[2-(1,4-dioxa-8-azaspiro[4.5]dec-8-yl)-3-methylphenyl]furan-2-carboxamide; Homo sapiens [Shin 2009]
- 5-methoxy-2-[(5-nitro-1,3-thiazol-2-yl)sulfanyl]-1,3-benzothiazole; Homo sapiens [De 2009a]
- 5-methoxy-2-[(5-nitro-1,3-thiazol-2-yl)sulfanyl]-1H-benzimidazole; Homo sapiens [De 2009a]
- 5-methyl-2-[(5-nitro-1,3-thiazol-2-yl)sulfanyl]-1H-benzimidazole; Homo sapiens [De 2009a]
- 5-nitro-2-(4-phenyl-5-(pyridin-4-yl)-4H-1,2,4-triazol-3-ylthio)-thiazole; Mammalia [De 2009b]
- 5-nitro-2-(4-phenyl-5-(thiophen-2-yl)-4H-1,2,4-triazol-3-ylthio)-thiazole; Mammalia [De 2009b]
- 5-nitro-2-[(5-nitro-1,3-thiazol-2-yl)sulfanyl]-1H-benzimidazole; Homo sapiens [De 2009a]
- 5-tert-butyl-N-cyclopropyl-2-methoxy-3-[2-[4-(2-morpholin-4-yl-ethoxy)-naphthalen-1-yl]-2-oxo-acetylamino]-benzamide (KR-003048); Homo sapiens [Montalban 2010]
- 6,7-dichloro-2-(4-fluorophenyl)-3-pyridin-4-ylquinoxaline; Mus musculus [Koch 2010]
- 6-(3-(cyclopropylamino)-6-methylbenzo[d]isoxazol-7-yl)-N,N-dimethylphthalazin-1-amine; Homo sapiens [Pettus 2008]
- 6-(benzylsulfanyl)-2-chloro-9-(1-methylethyl)-9H-purine; Solanum peruvianum [Hyun 2010]
- 6-[(5-nitro-1,3-thiazol-2-yl)sulfanyl]-9H-purin-2-amine; Homo sapiens [De 2009a]
- 6-[1-(2-chlorophenyl)-1H-pyrazol-5-yl]-N-(1-methylethyl)-1,3-benzothiazol-2-amine; Rattus norvegicus [Liu 2008a]
- 6-[1-(2-fluorophenyl)-1H-pyrazol-5-yl]-N-(1-methylethyl)-1,3-benzothiazol-2-amine; Rattus norvegicus [Liu 2008a]
- 6-[1-(3-chlorophenyl)-1H-pyrazol-5-yl]-N-(1-methylethyl)-1,3-benzothiazol-2-amine; Rattus norvegicus [Liu 2008a]
- 6-[1-(3-fluorophenyl)-1H-pyrazol-5-yl]-N-(1-methylethyl)-1,3-benzothiazol-2-amine; Rattus norvegicus [Liu 2008a]
- 6-[1-(4-chlorophenyl)-1H-pyrazol-5-yl]-N-(1-methylethyl)-1,3-benzothiazol-2-amine; Rattus norvegicus [Liu 2008a]
- 6-[1-(4-fluorophenyl)-1H-pyrazol-5-yl]-N-(1-methylethyl)-1,3-benzothiazol-2-amine; Rattus norvegicus [Liu 2008a]
- 6-[4-(2-fluorophenyl)-1,3-oxazol-5-yl]-1,3-benzothiazol-2-amine; Rattus norvegicus [Liu 2008a]
- 6-[4-(2-fluorophenyl)-1,3-oxazol-5-yl]-1,3-benzothiazole; Rattus norvegicus [Liu 2008a]
- 6-[4-(2-fluorophenyl)-1,3-oxazol-5-yl]-N-(1-methylethyl)-1,3-benzothiazol-2-amine; Rattus norvegicus [Liu 2008a]
- 6-[4-(2-fluorophenyl)-1,3-oxazol-5-yl]-N-[(1R)-1-methylpropyl]-1,3-benzothiazol-2-amine; Rattus norvegicus [Liu 2008a]
- 6-[4-(2-fluorophenyl)-1,3-oxazol-5-yl]-N-[(1S)-1-methylpropyl]-1,3-benzothiazol-2-amine; Rattus norvegicus [Liu 2008a]
- 6-[4-(2-fluorophenyl)-1H-imidazol-5-yl]-N-(1-methylethyl)-1,3-benzothiazol-2-amine; Rattus norvegicus [Liu 2008a]
- 6-[4-(2-fluorophenyl)-1H-imidazol-5-yl]-N-[(1R)-1-methylpropyl]-1,3-benzothiazol-2-amine; Rattus norvegicus [Liu 2008a]
- 6-[4-(2-fluorophenyl)-1H-imidazol-5-yl]-N-[(1S)-1-methylpropyl]-1,3-benzothiazol-2-amine; Rattus norvegicus [Liu 2008a]
- 6-[5-[(6-chloro-1,3-benzothiazol-2-yl)sulfanyl]-4-methyl-4H-1,2,4-triazol-3-yl]quinoline; Homo sapiens [De 2009a]
- 6-[5-amino-1-ethyl-3-(2-fluorophenyl)-1H-pyrazol-4-yl]-N-[(1R)-1-methylpropyl]-2,3-dihydro-1,3-benzothiazol-2-amine; Rattus norvegicus [Liu 2008a]
- 6-[5-amino-3-(2-fluorophenyl)-1-methyl-1H-pyrazol-4-yl]-N-[(1R)-1-methylpropyl]-2,3-dihydro-1,3-benzothiazol-2-amine; Rattus norvegicus [Liu 2008a]
- 6-[5-amino-3-(2-fluorophenyl)-1H-pyrazol-4-yl]-N-(1-methylethyl)-2,3-dihydro-1,3-benzothiazol-2-amine; Rattus norvegicus [Liu 2008a]
- 6-[5-amino-3-(2-fluorophenyl)-1H-pyrazol-4-yl]-N-[(1R)-1-methylpropyl]-2,3-dihydro-1,3-benzothiazol-2-amine; Rattus norvegicus [Liu 2008a]
- 6-[5-amino-3-(2-fluorophenyl)-1H-pyrazol-4-yl]-N-[(1S)-1-methylpropyl]-2,3-dihydro-1,3-benzothiazol-2-amine; Rattus norvegicus [Liu 2008a]
- 6-bromo-N-[3-chloro-2-(4-prop-2-en-1-ylpiperazin-1-yl)phenyl]pyridine-2-carboxamide; Homo sapiens [Shin 2009]
- 6-chloro-2-[(4-methyl-5-thiophen-2-yl-4H-1,2,4-triazol-3-yl)sulfanyl]-1,3-benzothiazole; Homo sapiens [De 2009a]
- 6-chloro-2-[(5-nitro-1,3-thiazol-2-yl)sulfanyl]-1,3-benzothiazole; Homo sapiens [De 2009a]
- 6-chloro-2-[[4-(2,3-dihydro-1,4-benzodioxin-6-yl)-5-methyl-4H-1,2,4-triazol-3-yl]sulfanyl]-1,3-benzothiazole; Homo sapiens [De 2009a]
- 6-chloro-2-[[5-(2,4-dichlorophenyl)-4-methyl-4H-1,2,4-triazol-3-yl]sulfanyl]-1,3-benzothiazole; Homo sapiens [De 2009a]
- 6-chloro-2-[[5-(2-methoxyphenyl)-4-phenyl-4H-1,2,4-triazol-3-yl]sulfanyl]-1,3-benzothiazole; Homo sapiens [De 2009a]
- 6-chloro-N-cyclopropyl-7-(1-((S)-3-methylmorpholino)phthalazin-6-yl)benzo[d]isoxazol-3-amine; Homo sapiens [Pettus 2008]
- 6-chloro-N-isopropyl-7-(1-((S)-3-methylmorpholino)phthalazin-6-yl)benzo[d]isoxazol-3-amine; Homo sapiens [Pettus 2008]
- 6-ethoxy-1,3-benzothiazole-2-sulfonamide; Homo sapiens [De 2009a]
- 6-ethoxy-2-[(5-nitro-1,3-thiazol-2-yl)sulfanyl]-1,3-benzothiazole; Homo sapiens [De 2009a]
- 6-methyl-2-[(5-nitro-1,3-thiazol-2-yl)sulfanyl]-1,3-benzoxazole; Homo sapiens [De 2009a]
- 6-methyl-7-(1-((S)-3-methylmorpholino)phthalazin-6-yl)-1H-indazol-3-amine; Homo sapiens [Pettus 2008]
- 6-methyl-7-(1-((S)-3-methylmorpholino)phthalazin-6-yl)benzo[d]isothiazol-3-amine; Homo sapiens [Pettus 2008]
- 6-methyl-7-(1-((S)-3-methylmorpholino)phthalazin-6-yl)benzo[d]isoxazol-3-amine; Homo sapiens [Pettus 2008]
- 7-(1-isopropoxyphthalazin-6-yl)-N,6-dimethylbenzo[d]isoxazol-3-amine; Homo sapiens [Pettus 2008]
- 7-(1-isopropylphthalazin-6-yl)-N,6-dimethylbenzo[d]isoxazol-3-amine; Homo sapiens [Pettus 2008]
- 7-(6-N-phenylaminohexyl)amino-2H-anthra[1,9-cd]pyrazol-6-one (AV-7); Homo sapiens, Mus musculus [Yao 2009]
- 8-[(2,4-difluorophenyl)amino]-10,11-dihydro-5H-benzo[4,5]cyclohepta[1,2-b]pyridin-5-one; Mammalia [Karcher 2009]
- 8-[(2,4-difluorophenyl)amino]-5H-benzo[4,5]cyclohepta[1,2-b]pyridin-5-one; Mammalia [Karcher 2009]
- 8-[(2,4-difluorophenyl)amino][1]benzoxepino[3,4-b]pyridin-5(11H)-one; Mammalia [Karcher 2009]
- 8-[(2-amino-4-fluorophenyl)amino]-10,11-dihydro-5H-benzo[4,5]cyclohepta[1,2-b]pyridin-5-one; Mammalia [Karcher 2009]
- 8-[(2-amino-4-fluorophenyl)amino][1]benzoxepino[3,4-b]pyridin-5(11H)-one; Mammalia [Karcher 2009]
- 8-[(2-aminophenyl)amino]-10,11-dihydro-5H-benzo[4,5]cyclohepta[1,2-b]pyridin-5-one; Mammalia [Karcher 2009]
- 8-[(2-aminophenyl)amino]-11H-benzo[5,6]cyclohepta[1,2-c]pyridin-11-one; Mammalia [Karcher 2009]
- 8-[(2-aminophenyl)amino]-5,6-dihydro-11H-benzo[5,6]cyclohepta[1,2-b]pyridin-11-one; Mammalia [Karcher 2009]
- 8-[(2-aminophenyl)amino]-5H-benzo[4,5]cyclohepta[1,2-b]pyridin-5-one; Mammalia [Karcher 2009]
- 8-[(2-aminophenyl)amino][1]benzoxepino[3,4-b]pyridin-5(11H)-one; Mammalia [Karcher 2009]
- 8-[(5-nitro-1,3-thiazol-2-yl)sulfanyl]-9H-purin-6-amine; Homo sapiens [De 2009a]
- [3-amino-2-(1,3-benzodioxol-4-yl)-1-oxidopyridin-4-yl](2,4-difluorophenyl)methanone; Homo sapiens [Lumeras 2009]
- [3-amino-2-(2,3-dimethoxyphenyl)-1-oxidopyridin-4-yl](2,4-difluorophenyl)methanone; Homo sapiens [Lumeras 2009]
- [3-amino-2-(2,4-difluorophenyl)-1-oxidopyridin-4-yl](2,4-difluorophenyl)methanone; Homo sapiens [Lumeras 2009]
- [3-amino-2-(2,6-dichlorophenyl)-1-oxidopyridin-4-yl](2,4-difluorophenyl)methanone; Homo sapiens [Lumeras 2009]
- [3-amino-2-(2,6-difluoro-4-methoxyphenyl)-1-oxidopyridin-4-yl](2,4-difluorophenyl)methanone; Homo sapiens [Lumeras 2009]
- [3-amino-2-(2,6-difluorophenyl)-1-oxidopyridin-4-yl](2,4-difluorophenyl)methanone; Homo sapiens [Lumeras 2009]
- [3-amino-2-(2,6-dimethoxyphenyl)-1-oxidopyridin-4-yl](2,4-difluorophenyl)methanone; Homo sapiens [Lumeras 2009]
- [3-amino-2-(2,6-dimethylphenyl)-1-oxidopyridin-4-yl](2,4-difluorophenyl)methanone; Homo sapiens [Lumeras 2009]
- [3-amino-2-(2-chlorophenyl)-1-oxidopyridin-4-yl](2,4-difluorophenyl)methanone; Homo sapiens [Lumeras 2009]
- [3-amino-2-(2-chlorophenyl)-1-oxidopyridin-4-yl](2-chlorophenyl)methanone; Homo sapiens [Lumeras 2009]
- [3-amino-2-(2-chlorophenyl)-1-oxidopyridin-4-yl](2-methoxyphenyl)methanone; Homo sapiens [Lumeras 2009]
- [3-amino-2-(2-chlorophenyl)-1-oxidopyridin-4-yl](2-trifluoromethylphenyl)methanone; Homo sapiens [Lumeras 2009]
- [3-amino-2-(2-chlorophenyl)-1-oxidopyridin-4-yl](phenyl)methanone; Homo sapiens [Lumeras 2009]
- [3-amino-2-(2-isopropylphenyl)-1-oxidopyridin-4-yl](2,4-difluorophenyl)methanone; Homo sapiens [Lumeras 2009]
- [3-amino-2-(2-methoxyphenyl)-1-oxidopyridin-4-yl](2,4-difluorophenyl)methanone; Homo sapiens [Lumeras 2009]
- [3-amino-2-(2-methylphenyl)-1-oxidopyridin-4-yl](2,4-difluorophenyl)methanone; Homo sapiens [Lumeras 2009]
- [3-amino-2-(2-methylphenyl)-1-oxidopyridin-4-yl](phenyl)methanone; Homo sapiens [Lumeras 2009]
- [3-amino-2-(3-chlorophenyl)-1-oxidopyridin-4-yl](2,4-difluorophenyl)methanone; Homo sapiens [Lumeras 2009]
- [3-amino-2-(4-chloro-2-methylphenyl)-1-oxidopyridin-4-yl](2,4-difluorophenyl)methanone; Homo sapiens [Lumeras 2009]
- [3-amino-2-(4-chlorophenyl)-1-oxidopyridin-4-yl](2,4-difluorophenyl)methanone; Homo sapiens [Lumeras 2009]
- [3-amino-2-(4-chlorophenyl)-1-oxidopyridin-4-yl](phenyl)methanone; Homo sapiens [Lumeras 2009]
- [3-amino-2-(4-hydroxy-2-methylphenyl)-1-oxidopyridin-4-yl](2,4-difluorophenyl)methanone; Homo sapiens [Lumeras 2009]
- [3-amino-2-[2-methyl-4-(2-morpholin-4-ylethoxy)phenyl]-1-oxidopyridin-4-yl](2,4-difluorophenyl)methanone; Homo sapiens [Lumeras 2009]
- [3-amino-2-[4-(2-methoxyethoxy)-2-methylphenyl]-1-oxidopyridin-4-yl](2,4-difluorophenyl)methanone; Homo sapiens [Lumeras 2009]
- [4-[3-methyl-2-piperidin-4-yl-5-(3-trifluoromethyl-phenyl)-3H-imidazol-4-yl]-pyrimidin-2-yl]-((S)-1-phenyl-ethyl)-amine (highly selective for p38 isozyme alpha wild-type and mutants with IC50 of 0.10-0.14 nM, IC50 for JNK2 is 680 nM, for JNK3 970 nM and for ERK 660 nM); Mus musculus [Fitzgerald 2003]
- [Nle4, D-Phe7]alpha-melanocyte stimulating hormone (NDP-MSH, the melanocortin agonist dose-dependently inhibits JNK activity in HEK-293 cells stably expressing the human melanocortin receptor type 4); Homo sapiens [Chai 2009]
- adalimumab; Homo sapiens [Soegaard-Madsen 2010]
- adenylyl-beta,gamma-methylene diphosphonic acid (i.e. AMP-PCP, MgAMP-PCP shows a mixed inhibition pattern in the kinase reaction, and a competitive pattern in the ATPase reaction); Mus musculus [Szafranska 2005b]
- ADP (MgADP- shows an uncompetitive inhibition pattern); Mus musculus [Szafranska 2005b]
- all-trans retinoic acid receptor (ERK access to the substrate is regulated by the all-trans retinoic acid receptor, RAR); Mammalia [Edmunds 2004]
- alsterpaullone (36% inhibition of MAPK2/ERK2 at 0.01 mM); Mus musculus [Bain 2003]
- alsterpaullone (inhibition of JNK/SAPK1c, SAPK2a/p38, SAPK2b/p38beta, SAPK3/p38gamma, and SAPK4/p38delta); Homo sapiens [Bain 2003]
- AMP-PCP; Mus musculus [Szafranska 2005b]
- anthra[1-9-cd]pyrazol-6(2H)-one (SP600125); Bos taurus [Zhou 2009]
- AZD6244 (ARRY-142886, MEK1/2 inhibitor); Homo sapiens [Chung 2009]
- BIRB 796 (a clinical compound, binds to Asp168 and Glu71, and to Met109 in the ATP binding site); Homo sapiens [Cogan 2008]
- BIRB 796 (no preference for either active or inactive p38alpha, slow association kinetics of BIRB 796 as compared to SB 203580, corresponding with the requirement of a relatively long preincubation time to obtain maximal effect in a cellular assay); Homo sapiens [Zaman 2006]
- BIRB-796; Homo sapiens [Kim 2008, Montalban 2008]
- BIRB0796; Homo sapiens [Naidu 2016]
- BIRB796; Homo sapiens [Montalban 2010]
- BIRB796 (binding structure with isozyme p38alpha); Mus musculus [Fitzgerald 2003]
- bohemine; Solanum peruvianum [Hyun 2010]
- Butyrolactone (BLI, MAPK is indirectly inhibited by the CDK inhibitor BLI); Bos taurus [Quetglas 2010]
- C2-alkylaminothiazole; Homo sapiens [Hynes 2008]
- calcium diphosphate (crystals in plasma inhibit the p38 MAP kinase mediating the activation of neutrophils and repression of TNF-alpha-induced apoptosis); Homo sapiens [Tudan 2004]
- Cl-1040 (a potent inhibitor of MEK); Homo sapiens [Cogan 2008]
- ethyl 1-[5-([5-tert-butyl-2-methoxy-3-[(methylsulfonyl)amino]phenyl]carbamoyl)-2-methylphenyl]-2,3-dihydro-1H-1,2,3-triazole-4-carboxylate; Homo sapiens [Cogan 2008]
- FR180204 (ERK inhibitor, 5-(2-phenyl-pyrazolo[1,5-a]pyridin-3-yl)-1H-pyrazolo[3,4-c]pyridazin-3-ylamine); Homo sapiens [Daouti 2009]
- furan-2-carboxylic acid (3-[5-(4H-[1,2,4]triazol-3-yl)-1H-indazol-3-yl]-phenyl)-amide (inhibits JNK2alpha2 enzyme in vitro); Homo sapiens [Shaw 2008]
- H89; Mus musculus [Beck 2009]
- hypericin (hypericin-mediated inhibition of glutamate release appears to involve the suppression of mitogen-activated protein kinase pathway); Rattus norvegicus [Chang 2010]
- II/SP600125 (inhibits SAPK/JNK; inhibits SAPK/JNK; inhibits SAPK/JNK); Mus musculus [Kawasaki 2008]
- indirubin-3'-monoxime (79% inhibition at 0.01 mM of JNK/SAPK1c, 17% inhibition at 0.01 mM of SAPK2a/p38, 55% inhibition at 0.01 mM of SAPK2b/p38beta, 26% inhibition at 0.01 mM of SAPK3/p38gamma, and 35% inhibition at 0.01 mM of SAPK4/p38delta); Homo sapiens [Bain 2003]
- kenpaullone (30% inhibition of MAPK2/ERK2 at 0.01 mM); Mus musculus [Bain 2003]
- kenpaullone (slight inhibition of SAPK2a/p38 and SAPK3/p38gamma, no inhibition of SAPK4/p38delta, JNK/SAPK1c, SAPK2b/p38beta, and SAPK4/p38delta); Homo sapiens [Bain 2003]
- L-790070; Homo sapiens [Laufer 2008]
- lignocaine (the enzyme inhibition by lignocine may involve voltage-sensitive sodium channels, the enzyme attenuates the induction of MAPK activation by lipopolysaccharides, overview); Mus musculus [Lee 2008a]
- MG132; Rattus norvegicus [Chen 2010]
- MKK4 (wild-type and L44I mutant MKK4, the D-site from enzyme MKK4 competitively inhibits JNK-mediated phosphorylation of c-Jun and ATF2; wild-type MKK4, the D-site from enzyme MKK4 competitively inhibits JNK-mediated phosphorylation of c-Jun and ATF2); Homo sapiens [Bardwell 2015]
- MKK4 mutant F48K (the D-site from enzyme MKK4 competitively inhibits JNK-mediated phosphorylation of c-Jun and ATF2, but to a lesser degree compared to the wild-type MKK4; the D-site from enzyme MKK4 competitively inhibits JNK-mediated phosphorylation of c-Jun and ATF2, but to a lesser degree compared to the wild-type MKK4); Homo sapiens [Bardwell 2015]
- MKK4 mutant L44I (the D-site from enzyme MKK4 competitively inhibits JNK-mediated phosphorylation of c-Jun and ATF2; wild-type and L44I mutant MKK4, the D-site from enzyme MKK4 competitively inhibits JNK-mediated phosphorylation of c-Jun and ATF2); Homo sapiens [Bardwell 2015]
- MKP1/2 (may dampen ERK activity during the G1/S transition, is involved in reducing strength and duration of ERK signaling); Rattus norvegicus [Murphy 2006]
- MKP3 (selective for ERK1 and 2); Rattus norvegicus [Murphy 2006]
- ML3375; Homo sapiens [Laufer 2008]
- ML3403; Homo sapiens [Laufer 2008]
- ML3403 (an ATP-competitive pyridinyl imidazole inhibitor of p38 MAPK; an ATP-competitive pyridinyl imidazole inhibitor of p38 MAPK, leads to strong dephosphorylation of MPK2 in the parasite and effective killing of parasite vesicles at concentrations that do not affect cultivated mammalian cells; an ATP-competitive pyridinyl imidazole inhibitor of p38 MAPK, leads to strong dephosphorylation of MPK2 in the parasite and effective killing of parasite vesicles at concentrations that do not affect cultivated mammalian cells); Echinococcus multilocularis [Gelmedin 2008]

References:
[Bain 2003] Bain, J.; McLauchlan, H.; Elliott, M.; Cohen, P. The specificities of protein kinase inhibitors: an update (2003), Biochem. J., 371, 199-204.
[Tudan 2004] Tudan, C.; Jackson, J.K.; Higo, T.T.; Hampong, M.; Pelech, S.L.; Burt, H.M. Calcium pyrophosphate dihydrate crystal associated induction of neutrophil activation and repression of TNF-alpha-induced apoptosis is mediated by the p38 MAP kinase (2004), Cell. Signal., 16, 211-221.
[Szafranska 2005b] Szafranska, A.E.; Dalby, K.N. Kinetic mechanism for p38 MAP kinase alpha. A partial rapid-equilibrium random-order ternary-complex mechanism for the phosphorylation of a protein substrate (2005), FEBS J., 272, 4631-4645.
[Edmunds 2004] Edmunds, J.W.; Mahadevan, L.C. MAP kinases as structural adaptors and enzymatic activators in transcription complexes (2004), J. Cell Sci., 117, 3715-3723.
[Fitzgerald 2003] Fitzgerald, C.E.; Patel, S.B.; Becker, J.W.; Cameron, P.M.; Zaller, D.; Pikounis, V.B.; O'Keefe, S.J.; Scapin, G. Structural basis for p38alpha MAP kinase quinazolinone and pyridol-pyrimidine inhibitor specificity (2003), Nat. Struct. Biol., 10, 764-769.
[Zaman 2006] Zaman, G.J.; van der Lee, M.M.; Kok, J.J.; Nelissen, R.L.; Loomans, E.E. Enzyme fragment complementation binding assay for p38alpha mitogen-activated protein kinase to study the binding kinetics of enzyme inhibitors (2006), Assay Drug Dev. Technol., 4, 411-420.
[Murphy 2006] Murphy, L.O.; Blenis, J. MAPK signal specificity: the right place at the right time (2006), Trends Biochem. Sci., 31, 268-275.
[Kawasaki 2008] Kawasaki, T.; Choudhry, M.A.; Schwacha, M.G.; Fujimi, S.; Lederer, J.A.; Bland, K.I.; Chaudry, I.H. Trauma-hemorrhage inhibits splenic dendritic cell proinflammatory cytokine production via a mitogen-activated protein kinase process (2008), Am. J. Physiol. Cell Physiol., 294, C754-C764.
[Gelmedin 2008] Gelmedin, V.; Caballero-Gamiz, R.; Brehm, K. Characterization and inhibition of a p38-like mitogen-activated protein kinase (MAPK) from Echinococcus multilocularis: antiparasitic activities of p38 MAPK inhibitors (2008), Biochem. Pharmacol., 76, 1068-1081.
[Hynes 2008] Hynes, J.; Wu, H.; Pitt, S.; Shen, D.R.; Zhang, R.; Schieven, G.L.; Gillooly, K.M.; Shuster, D.J.; Taylor, T.L.; Yang, X.; McIntyre, K.W.; McKinnon, M.; Zhang, H.; Marathe, P.H.; Doweyko, A.M.; Kish, K.; Kiefer, S.E.; Sack, J.S.; Newitt, J.A.; Barrish, J.C.; Dodd, J.; Leftheris, K. The discovery of (R)-2-(sec-butylamino)-N-(2-methyl-5-(methylcarbamoyl)phenyl) thiazole-5-carboxamide (BMS-640994)-A potent and efficacious p38alpha MAP kinase inhibitor (2008), Bioorg. Med. Chem. Lett., 18, 1762-1767.
[Liu 2008a] Liu, C.; Lin, J.; Pitt, S.; Zhang, R.F.; Sack, J.S.; Kiefer, S.E.; Kish, K.; Doweyko, A.M.; Zhang, H.; Marathe, P.H.; Trzaskos, J.; Mckinnon, M.; Dodd, J.H.; Barrish, J.C.; Schieven, G.L.; Leftheris, K. Benzothiazole based inhibitors of p38alpha MAP kinase (2008), Bioorg. Med. Chem. Lett., 18, 1874-1879.
[Cogan 2008] Cogan, D.A.; Aungst, R.; Breinlinger, E.C.; Fadra, T.; Goldberg, D.R.; Hao, M.H.; Kroe, R.; Moss, N.; Pargellis, C.; Qian, K.C.; Swinamer, A.D. Structure-based design and subsequent optimization of 2-tolyl-(1,2,3-triazol-1-yl-4-carboxamide) inhibitors of p38 MAP kinase (2008), Bioorg. Med. Chem. Lett., 18, 3251-3255.
[Kim 2008] Kim, D.K.; Lim, J.H.; Lee, J.A.; Dewang, P.M. Synthesis and biological evaluation of trisubstituted imidazole derivatives as inhibitors of p38alpha mitogen-activated protein kinase (2008), Bioorg. Med. Chem. Lett., 18, 4006-4010.
[Montalban 2008] Montalban, A.G.; Boman, E.; Chang, C.D.; Ceide, S.C.; Dahl, R.; Dalesandro, D.; Delaet, N.G.; Erb, E.; Gibbs, A.; Kahl, J.; Kessler, L.; Lundstroem, J.; Miller, S.; Nakanishi, H.; Roberts, E.; Saiah, E.; Sullivan, R.; Wang, Z.; Larson, C.J. Reverse alpha-ketoamide-based p38 MAP kinase inhibitors (2008), Bioorg. Med. Chem. Lett., 18, 5456-5459.
[Lee 2008a] Lee, P.Y.; Tsai, P.S.; Huang, Y.H.; Huang, C.J. Inhibition of toll-like receptor-4, nuclear factor-kappaB and mitogen-activated protein kinase by lignocaine may involve voltage-sensitive sodium channels (2008), Clin. Exp. Pharmacol. Physiol., 35, 1052-1058.
[Laufer 2008] Laufer, S.A.; Hauser, D.R.; Domeyer, D.M.; Kinkel, K.; Liedtke, A.J. Design, synthesis, and biological evaluation of novel tri- and tetrasubstituted imidazoles as highly potent and specific ATP-mimetic inhibitors of p38 MAP kinase: focus on optimized interactions with the enzymes surface-exposed front region (2008), J. Med. Chem., 51, 4122-4149.
[Pettus 2008] Pettus, L.H.; Xu, S.; Cao, G.Q.; Chakrabarti, P.P.; Rzasa, R.M.; Sham, K.; Wurz, R.P.; Zhang, D.; Middleton, S.; Henkle, B.; Plant, M.H.; Saris, C.J.; Sherman, L.; Wong, L.M.; Powers, D.A.; Tudor, Y.; Yu, V.; Lee, M.R.; Syed, R.; Hsieh, F.; Tasker, A.S. 3-amino-7-phthalazinylbenzoisoxazoles as a novel class of potent, selective, and orally available inhibitors of p38alpha mitogen-activated protein kinase (2008), J. Med. Chem., 51, 6280-6292.
[Shaw 2008] Shaw, D.; Wang, S.M.; Villasenor, A.G.; Tsing, S.; Walter, D.; Browner, M.F.; Barnett, J.; Kuglstatter, A. The crystal structure of JNK2 reveals conformational flexibility in the MAP kinase insert and indicates its involvement in the regulation of catalytic activity (2008), J. Mol. Biol., 383, 885-893.
[Chen 2010] Chen, B.; Ma, Y.; Meng, R.; Xiong, Z.; Zhang, C.; Chen, G.; Zhang, A.; Dong, Y. MG132, a proteasome inhibitor, attenuates pressure-overload-induced cardiac hypertrophy in rats by modulation of mitogen-activated protein kinase signals (2010), Acta Biochim. Biophys. Sin. (Shanghai), 42, 253-258.
[Beck 2009] Beck, I.M.; Berghe, W.V.; Gerlo, S.; Bougarne, N.; Vermeulen, L.; De Bosscher, K.; Haegeman, G. Glucocorticoids and mitogen- and stress-activated protein kinase 1 inhibitors: possible partners in the combat against inflammation (2009), Biochem. Pharmacol., 77, 1194-1205.
[Shin 2009] Shin, Y.; Chen, W.; Habel, J.; Duckett, D.; Ling, Y.Y.; Koenig, M.; He, Y.; Vojkovsky, T.; LoGrasso, P.; Kamenecka, T.M. Synthesis and SAR of piperazine amides as novel c-jun N-terminal kinase (JNK) inhibitors (2009), Bioorg. Med. Chem. Lett., 19, 3344-3347.
[Wurz 2010] Wurz, R.P.; Pettus, L.H.; Henkle, B.; Sherman, L.; Plant, M.; Miner, K.; McBride, H.J.; Wong, L.M.; Saris, C.J.; Lee, M.R.; Chmait, S.; Mohr, C.; Hsieh, F.; Tasker, A.S. Part 2: Structure-activity relationship (SAR) investigations of fused pyrazoles as potent, selective and orally available inhibitors of p38alpha mitogen-activated protein kinase (2010), Bioorg. Med. Chem. Lett., 20, 1680-1684.
[De 2009a] De, S.K.; Chen, L.H.; Stebbins, J.L.; Machleidt, T.; Riel-Mehan, M.; Dahl, R.; Chen, V.; Yuan, H.; Barile, E.; Emdadi, A.; Murphy, R.; Pellecchia, M. Discovery of 2-(5-nitrothiazol-2-ylthio)benzo[d]thiazoles as novel c-Jun N-terminal kinase inhibitors (2009), Bioorg. Med. Chem., 17, 2712-2717.
[De 2010] De, S.K.; Chen, V.; Stebbins, J.L.; Chen, L.H.; Cellitti, J.F.; Machleidt, T.; Barile, E.; Riel-Mehan, M.; Dahl, R.; Yang, L.; Emdadi, A.; Murphy, R.; Pellecchia, M. Synthesis and optimization of thiadiazole derivatives as a novel class of substrate competitive c-Jun N-terminal kinase inhibitors (2010), Bioorg. Med. Chem., 18, 590-596.
[Hyun 2010] Hyun, T.K.; Havlicek, L.; Strnad, M.; Roitsch, T. Trisubstituted purines are useful tools for developing potent plant mitogen-activated protein kinase inhibitors (2010), Biosci. Biotechnol. Biochem., 74, 553-557.
[Soegaard-Madsen 2010] Soegaard-Madsen, L.; Johansen, C.; Iversen, L.; Kragballe, K. Adalimumab therapy rapidly inhibits p38 mitogen-activated protein kinase activity in lesional psoriatic skin preceding clinical improvement (2010), Br. J. Dermatol., 162, 1216-1223.
[Daouti 2009] Daouti, S.; Wang, H.; Li, W.H.; Higgins, B.; Kolinsky, K.; Packman, K.; Specian, A.; Kong, N.; Huby, N.; Wen, Y.; Xiang, Q.; Podlaski, F.J.; He, Y.; Fotouhi, N.; Heimbrook, D.; Niu, H. Characterization of a novel mitogen-activated protein kinase kinase 1/2 inhibitor with a unique mechanism of action for cancer therapy (2009), Cancer Res., 69, 1924-1932.
[Chung 2009] Chung, E.J.; Brown, A.P.; Asano, H.; Mandler, M.; Burgan, W.E.; Carter, D.; Camphausen, K.; Citrin, D. In vitro and in vivo radiosensitization with AZD6244 (ARRY-142886), an inhibitor of mitogen-activated protein kinase/extracellular signal-regulated kinase 1/2 kinase (2009), Clin. Cancer Res., 15, 3050-3057.
[Zhou 2009] Zhou, C.H.; Wu, X.H.; Wu, Y.Q. Nobiletin, a dietary phytochemical, inhibits vascular smooth muscle cells proliferation via calcium-mediated c-Jun N-terminal kinases pathway (2009), Eur. J. Pharmacol., 615, 55-60.
[Montalban 2010] Montalban, A.G.; Boman, E.; Chang, C.D.; Ceide, S.C.; Dahl, R.; Dalesandro, D.; Delaet, N.G.; Erb, E.; Ernst, J.; Gibbs, A.; Kahl, J.; Kessler, L.; Lundstroem, J.; Miller, S.; Nakanishi, H.; Roberts, E.; Saiah, E.; Sullivan, R.; Wang, Z.; Larson, C.J. KR-003048, a potent, orally active inhibitor of p38 mitogen-activated protein kinase (2010), Eur. J. Pharmacol., 632, 93-102.
[Chang 2010] Chang, Y.; Wang, S.J. Hypericin, the active component of St. Johns wort, inhibits glutamate release in the rat cerebrocortical synaptosomes via a mitogen-activated protein kinase-dependent pathway (2010), Eur. J. Pharmacol., 634, 53-61.
[Yao 2009] Yao, K.; Cho, Y.Y.; Bode, A.M.; Vummenthala, A.; Park, J.G.; Liu, K.; Pang, Y.P.; Dong, Z. A selective small-molecule inhibitor of c-Jun N-terminal kinase 1 (2009), FEBS Lett., 583, 2208-2212.
[Karcher 2009] Karcher, S.C.; Laufer, S.A. Aza-analogue dibenzepinone scaffolds as p38 mitogen-activated protein kinase inhibitors: design, synthesis, and biological data of inhibitors with improved physicochemical properties (2009), J. Med. Chem., 52, 1778-1782.
[De 2009b] De, S.K.; Stebbins, J.L.; Chen, L.H.; Riel-Mehan, M.; Machleidt, T.; Dahl, R.; Yuan, H.; Emdadi, A.; Barile, E.; Chen, V.; Murphy, R.; Pellecchia, M. Design, synthesis, and structure-activity relationship of substrate competitive, selective, and in vivo active triazole and thiadiazole inhibitors of the c-Jun N-terminal kinase (2009), J. Med. Chem., 52, 1943-1952.
[Lumeras 2009] Lumeras, W.; Caturla, F.; Vidal, L.; Esteve, C.; Balague, C.; Orellana, A.; Dominguez, M.; Roca, R.; Huerta, J.M.; Godessart, N.; Vidal, B. Design, synthesis, and structure-activity relationships of aminopyridine N-oxides, a novel scaffold for the potent and selective inhibition of p38 mitogen activated protein kinase (2009), J. Med. Chem., 52, 5531-5545.
[Koch 2010] Koch, P.; Jahns, H.; Schattel, V.; Goettert, M.; Laufer, S. Pyridinylquinoxalines and pyridinylpyridopyrazines as lead compounds for novel p38 alpha mitogen-activated protein kinase inhibitors (2010), J. Med. Chem., 53, 1128-1137.
[Chai 2009] Chai, B.; Li, J.Y.; Zhang, W.; Wang, H.; Mulholland, M.W. Melanocortin-4 receptor activation inhibits c-Jun N-terminal kinase activity and promotes insulin signaling (2009), Peptides, 30, 1098-1104.
[Quetglas 2010] Quetglas, M.D.; Adona, P.R.; de Bem, T.H.; Pires, P.R.; Leal, C.L. Effect of cyclin-dependent kinase (CDK) inhibition on expression, localization and activity of maturation promoting factor (MPF) and mitogen activated protein kinase (MAPK) in bovine oocytes (2010), Reprod. Domest. Anim., 45, 1074-1081.
[Bardwell 2015] Bardwell, A.J.; Bardwell, L. Two hydrophobic residues can determine the specificity of mitogen-activated protein kinase docking interactions (2015), J. Biol. Chem., 290, 26661-26674.
[Naidu 2016] Naidu, S.; Sutherland, C.; Zhang, Y.; Risco, A.; de la Vega, L.; Caunt, C.; Hastie, C.; Lamont, D.; Torrente, L.; Chowdhry, S.; Benjamin, I.; Keyse, S.; Cuenda, A.; Dinkova-Kostovaa, A. Heat shock factor 1 is a substrate for p38 mitogen-activated protein kinases (2016), Mol. Cell. Biol., 36, 2403-2417 .